Regulon: Fjoh_0145 regulon
Organism: Flavobacterium johnsoniae UW101
Source: RegPrecise 3
Regulator type: Transcription factor
Size: 4 genes in 2 operons
Method: comparative genomics reconstruction; positions are relative to the first gene's start codon
Biological process: Metabolite transport
Regulator family: GntR/MocR
Regulator locus tag: Fjoh_0145, Fjoh_3396
Regulog: Fjoh_0145 - Flavobacteria

Regulated operons:
- PF00892. Site: AACTGTTAT-(21)-ATCTGTATT at -89 (score 8.2). Genes: PF00892 (Fjoh_3395): Transporter, LysE family.
- Fjoh_0144-Fjoh_0145-PF00583. Site: ATCTGTACC-(21)-ATCTGTACC at -75 (score 7.7). Genes: Fjoh_0144: hypothetical protein; Fjoh_0145: Transcriptional regulator, GntR family; PF00583 (Fjoh_0146): GCN5-related N-acetyltransferase (GNAT) domain.
